# NLR family member X1
KEGG ortholog K12653
Symbol: NLRX1

Pathways
Mitophagy - animal (map04137)
NOD-like receptor signaling pathway (map04621)
RIG-I-like receptor signaling pathway (map04622)
Influenza A (map05164)

Functional classification
KEGG Orthology (KO) > Brite Hierarchies > Protein families: signaling and cellular processes > Pattern recognition receptors
Pattern recognition receptors > Cytoplasmic pattern recognition receptors > NOD-like receptors

Genes in model organisms
Homo sapiens (human): NLRX1
Mus musculus (house mouse): Nlrx1
Rattus norvegicus (rat): Nlrx1
Danio rerio (zebrafish): nlrx1

References
Inohara N and Nunez G. NODs: intracellular proteins involved in inflammation and apoptosis. Nat Rev Immunol 3:371-82 (2003) doi:10.1038/nri1086
